Relations of Homo sapiens DDX3X in Comparative Toxicogenomics Database, through Pathway Commons
This database curates links between chemicals and genes. Its gene-to-gene pairs are inferred by rule, often only because both genes are linked to the same chemical, so the cited papers may not show a direct effect.

DDX3X has its expression controlled by NOG [PMID 27188386].
DDX3X has its state changed by AQP7 [PMID 11972053, 32406909]; AQP9 [PMID 11972053, 19341753, 32406909]; AS3MT [PMID 28537708, 32406909]; CTSL [PMID 23968587, 32406909]; GSTO1 [PMID 16930657, 32406909]; OGA; PNP [PMID 12928150, 19248796, 32406909]; SLCO1B1 [PMID 16479312, 32406909].
DDX3X is affected by 17beta-estradiol [PMID 19167446]; 2,2',4,4'-Tetrabromodiphenyl ether [PMID 31675489]; 2,4,6-tribromophenol [PMID 31675489]; 2,4-dibromophenyl 2,4,6-tribromophenyl ether [PMID 31675489]; 6-bromoindirubin-3'-oxime [PMID 28414160]; Bisphenol B [PMID 34186270]; Cuprizon [PMID 34122009]; Glucose [PMID 30821613]; N(alpha)-methyl-L-tryptophan [PMID 31054353]; Resveratrol [PMID 23557933]; acrolein [PMID 32699268, 32845096]; aflatoxin B1 [PMID 27153756]; aloxistatin [PMID 30821613]; alpha-pinene [PMID 32699268]; aristolochic acid A [PMID 33212167]; arsenite(3-) [PMID 32406909]; atrazine [PMID 22378314]; benzatropine [PMID 34122009]; benzo[a]pyrene [PMID 20106945, 21632981]; benzo[a]pyrene diol epoxide I [PMID 19150397, 26238291]; bisphenol A [PMID 25594700, 31601247, 31675489, 33296240, 33670352]; caffeine [PMID 35688186]; chloroquine [PMID 30821613]; cisplatin [PMID 27594783]; cobalt dichloride [PMID 19376846].
DDX3X is affected by copper(II) sulfate [PMID 19549813]; cylindrospermopsin [PMID 24921660]; diethylstilbestrol [PMID 36621641]; dimethylarsinous acid [PMID 23487506]; disodium selenite [PMID 18175754]; dorsomorphin [PMID 27188386]; enzyme inhibitor [PMID 23301498]; fulvestrant [PMID 31601247]; geldanamycin [PMID 26705709, 30821613]; hydrogen peroxide [PMID 30821613]; iron dichloride [PMID 35984750]; ivermectin [PMID 32959892]; leflunomide [PMID 28988120]; leupeptin [PMID 30821613]; methylparaben [PMID 31745603]; ozone [PMID 32699268, 32845096]; paraquat [PMID 28414160]; phenol [PMID 17547211]; piroxicam [PMID 21858171]; quizartinib [PMID 30821613]; ribonucleotide; sodium arsenite [PMID 27058758]; temozolomide [PMID 31758290]; trichostatin A [PMID 15901671, 26272509, 27188386]; valproic acid [PMID 15901671, 21427059, 23179753, 27188386, 29501571].
DDX3X is affected by volatile organic compound [PMID 32699268]; vorinostat [PMID 27188386].
DDX3X is in a complex with G3BP1; TNFRSF10B.